AKt pathway mediates ischemia preconditioning
AKT-ing via microRNA. Danish Sayed, et al. Cell Cycle. 2010 Aug 15;9(16):3213-3217. PMC3041162, Figure 1

The AKt pathway mediates ischemia preconditioning. Exposure of the cells to brief intermittent episodes of hypoxia or ischemia elicits an adaptive preconditioning effect. One of the main signaling pathways that mediate this effect is the AKt pathway, which in this context is activated by adenosine, a byproduct of ATP hydrolysis. Stimulation of the cells with insulin can have a similar preconditioning effect. Activation of AKt triggers immediate signaling through posttranscriptional modifications that are responsible for early preconditioning. These include phosphorylation and inhibition of Bad and glycogen synthase kinase 3β GSK3β induction of enodothelial nitric oxide synthase (eNOS), and activation of protein kinase C epsilon (PKCε). In addition, AKT induces rapid upregulation of miR-21, which targets and inhibits Fas ligand (FasL), phosphatase and tensin homologue deleted on chromosome 10 (PTEN), and programmed cell death 4 (PDCD4) that are induced during protracted hypoxia. Conversely, AKT induces prompt downregulation of mir-199a-5p, thus, derepressing its targets, hypoxia-inducible factor 1alpha (Hif-1α) and Sirtuin 1 (Sirt1), where Sirt1 is required of Hif-1α stability. Finally, These signaling events coordinate to protect mitochondrial damage by inhibiting the formation of mitochondrial outer membrane pores (MOMP) and leakiness of mitochondrial permeability transition pores (MPTP).

Automatic matches of the figure's words to Homo sapiens gene names (unchecked): PDK3, AKT3, BAD, PDK2, PIK3CG, PIK3R4, AKT1, PDCD4, PIK3R5, PIK3R3, NOS3, PDK4, PDK1, PIK3CD, PIK3CB, PIK3R6, AKT2, PIK3CA
